ANKRD17 (Homo sapiens): relations recorded in PhosphoSitePlus

ANKRD17 has its phosphorylation controlled by CDK2 [PMID 18220336, 18491316, 18669648, 19150984, 19276368, 19413330 and 34 more]; MTOR [PMID 18220336, 18452278, 18491316, 18669648, 19150984, 19276368 and 27 more].